Pathway figure: DEGs enriched KEGG map of the NFKB signaling pathway in myocardial infarction
Paper: Identification of potentially relevant genes for myocardial infarction using RNA sequencing data analysis. Qiang Zhao, et al. Exp Ther Med. 2018 Feb;15(2):1456-1464. PMC5774508, F5
Possible Homo sapiens genes, matched automatically to the figure's text: LCK, PARP1, LAT, ATM, BLNK, BCR, SYK, LYN, XIAP, MALT1, TRADD, LBP, NFIB, CD14, TIRAP, CNTF, EGF, NGF, VCAM1, LTA, LTB, RELB

Caption: DEGs enriched KEGG map of the NF-κB signaling pathway in myocardial infarction. Colored rectangle represents the DEG the red and green represents upregulation and downregulation, respectively. DEGs, differentially expressed genes; NF-κB, nuclear factor-κB; KEGG, Kyoto Encyclopedia of Genes and Genomes.
